4-aminobenzamidine
organism not stated, Comparative Toxicogenomics Database, MeSH C006500

4-aminobenzamidine results in decreased activity of protein:
- PLAU (PMID 16430655)
